Regulator: THUMPD2-TRM112 methyltransferase complex
Type: complex
Organism: Homo sapiens
Identifier: SIGNOR-C659
Members: TRMT112, THUMPD2

Targets:
THUMPD2-TRM112 methyltransferase complex (complex) up-regulates Protein_methylation (phenotype) (indirect). PMID 34948388